Organism: Mus musculus
Source: CORUM
Cell line: heart muscle
Purification: mass spectrometry studies of complexes; coimmunoprecipitation
Reference: PMID 16120479

Subunits (10):
- Mt-Cyb: Cytochrome b
- Uqcrb (ubiquinol-cytochrome c reductase binding protein): Cytochrome b-c1 complex subunit 7
- Uqcr10 (ubiquinol-cytochrome c reductase, complex III subunit X): Cytochrome b-c1 complex subunit 9
- Uqcrfs1 (ubiquinol-cytochrome c reductase, Rieske iron-sulfur polypeptide 1): Cytochrome b-c1 complex subunit Rieske, mitochondrial
- Uqcrh (ubiquinol-cytochrome c reductase hinge protein): Cytochrome b-c1 complex subunit 6, mitochondrial
- Cyc1 (cytochrome c-1): Cytochrome c1, heme protein, mitochondrial
- Uqcr11 (ubiquinol-cytochrome c reductase, complex III subunit XI): Cytochrome b-c1 complex subunit 10
- Uqcrc1 (ubiquinol-cytochrome c reductase core protein 1): Cytochrome b-c1 complex subunit 1, mitochondrial
- Uqcrq (ubiquinol-cytochrome c reductase, complex III subunit VII): Cytochrome b-c1 complex subunit 8
- Uqcrc2 (ubiquinol cytochrome c reductase core protein 2): Cytochrome b-c1 complex subunit 2, mitochondrial

Complex: Cytochrome bc1-complex, mitochondrial
Synonyms: Cytochrome bc1-complex (EC 1.10.2.2), mitochondrial; Complex III; Cytochrome reductase; Ubiquinol:cytochrome c oxidoreductase
